Organism: Schizosaccharomyces pombe
Source: Gene Ontology annotations (PomBase)

Repressed targets (1):
- ubp4 (SPBC18H10.08c), ubiquitin hydrolase Ubp4: target of peptidase inhibitor activity, experiment, during or as part of ubiquitin-dependent protein catabolic process, PMID 20838651

Protein: sfp47
Regulator gene: SPAC7D4.02c, SH3 domain-containing protein
